Escherichia coli K-12 MG1655: enzymatic reactions outside pathways, EC 2.3

Source: EcoCyc

Reactions:
- a cis-vaccenoyl-[acp] + sn-glycerol 3-phosphate => 1-cis-vaccenoylglycerol-3-phosphate + a holo-[acyl-carrier protein] (EC 2.3.1.15; RXN-17016)
   enzyme: acyl-acp:sn-glycerol-3-phosphate 1-O-acyltransferase (glycerol-3-phosphate acyltransferase), encoded by plsB (b4041)
- a 5-L-glutamyl-[peptide] + an amino acid => a 5-L-glutamyl-amino acid + a peptide + 2 H+ (EC 2.3.2.2; GAMMA-GLUTAMYLTRANSFERASE-RXN; location: periplasmic space (sensu Gram-negative Bacteria))
   enzyme: γ-glutamyltranspeptidase, encoded by ggt (b3447); evidence: experimental, PMID 2877974
- a palmitoleoyl-[acp] + 1-cis-vaccenoylglycerol-3-phosphate => 1-cis-vaccenoyl-2-palmitoleoyl phosphatidate + a holo-[acyl-carrier protein] (EC 2.3.1.51; RXN-17013)
   enzyme: acyl-[acp]:1-acyl-sn-glycerol-3-phosphate 2-O-acyltransferase, encoded by plsC (b3018); evidence: experimental, PMID 7005223, 2211622
- N-terminal-L-Serine-Ribosomal-Protein-L12 + acetyl-CoA => N-terminal-N-Ac-L-Serine-L7 + coenzyme A + H+ (EC 2.3.1; RXN0-5231)
   enzyme: ribosomal-protein-L12-serine acetyltransferase, encoded by rimL (b1427); Km N-terminal-L-Serine-Ribosomal-Protein-L12 0.55 µM; evidence: experimental, PMID 17445774, 7038378, 25002546
- a diacylglycerol prolipoprotein + an L-1-phosphatidyl-ethanolamine => an N-acyl-(S-diacyl-sn-glyceryl)-L-cysteinyl-[lipoprotein] + a 1-lyso-2-acyl-sn-glycero-3-phosphoethanolamine + H+ (EC 2.3.1.269; RXN-19774; location: periplasmic space (sensu Gram-negative Bacteria))
   enzyme: apolipoprotein N-acyltransferase, encoded by lnt (b0657); evidence: experimental, PMID 8344936, 21676878, 3525566
- a palmitoleoyl-[acp] + 1-myristoylglycerol 3-phosphate => 1-myristoyl-2-palmitoleoyl phosphatidate + a holo-[acyl-carrier protein] (EC 2.3.1.51; RXN-17020)
   enzyme: acyl-[acp]:1-acyl-sn-glycerol-3-phosphate 2-O-acyltransferase, encoded by plsC (b3018)
- L-phenylalanyl-tRNAphe + an N-terminal arginyl-[protein] => L-phenylalanyl-L-arginyl-[protein] + tRNAphe + H+ (EC 2.3.2.6; RXN-17847)
   enzyme: phenylalanyl-tRNA—protein transferase, encoded by aat (b0885); evidence: experimental, PMID 4909560
- a myristoyl-[acp] + sn-glycerol 3-phosphate => 1-myristoylglycerol 3-phosphate + a holo-[acyl-carrier protein] (EC 2.3.1.15; RXN-17017)
   enzyme: acyl-acp:sn-glycerol-3-phosphate 1-O-acyltransferase (glycerol-3-phosphate acyltransferase), encoded by plsB (b4041)
- a 2,3,4-saturated 2-lysophosphatidate + a 2,3,4-saturated fatty acyl-[acp] => a 2,3,4-saturated L-phosphatidate + a holo-[acyl-carrier protein] (EC 2.3.1.51; RXN0-5514)
   enzyme: acyl-[acp]:1-acyl-sn-glycerol-3-phosphate 2-O-acyltransferase, encoded by plsC (b3018); evidence: experimental, PMID 7005223, 2211622
- 1-palmitoylglycerol 3-phosphate + a myristoyl-[acp] => 1-palmitoyl-2-myristoyl phosphatidate + a holo-[acyl-carrier protein] (EC 2.3.1.51; RXN-17024)
   enzyme: acyl-[acp]:1-acyl-sn-glycerol-3-phosphate 2-O-acyltransferase, encoded by plsC (b3018)
- CheY-acetylated + NAD+ + H2O => chemotaxis protein CheY + 2''-O-acetyl-ADP-ribose + nicotinamide (EC 2.3.1; RXN0-6445)
   enzyme: CheY deacetylase, encoded by cobB (b1120); inhibited by cyclic di-3',5'-guanylate (noncompetitive); evidence: experimental, PMID 20345663, 31418899
- a fatty acyl-[acyl-carrier protein] + phosphate <=> an acyl phosphate + a holo-[acyl-carrier protein] (EC 2.3.1.274; RXN-9590)
   enzyme: phosphate acyltransferase, encoded by plsX (b1090); evidence: computational
- an N-terminal L-alanyl-[uS5 protein of 30S ribosome] + acetyl-CoA => an N-terminal N-acetyl-L-alanyl-[uS5 protein of 30S ribosome] + coenzyme A + H+ (EC 2.3.1.267; RXN-18434)
   enzyme: ribosomal-protein-S5-alanine N-acetyltransferase, encoded by rimJ (b1066); evidence: experimental, PMID 385889, 18466225
- L-phenylalanyl-tRNAphe + an N-terminal L-lysyl-[protein] => L-phenylalanyl-L-lysyl-[protein] + tRNAphe + H+ (EC 2.3.2.6; RXN-17848)
   enzyme: phenylalanyl-tRNA—protein transferase, encoded by aat (b0885); evidence: experimental, PMID 4909560
- a palmitoyl-[acp] + sn-glycerol 3-phosphate => 1-palmitoylglycerol 3-phosphate + a holo-[acyl-carrier protein] (EC 2.3.1.15; RXN-17018)
   enzyme: acyl-acp:sn-glycerol-3-phosphate 1-O-acyltransferase (glycerol-3-phosphate acyltransferase), encoded by plsB (b4041)
- a cis-vaccenoyl-[acp] + 1-cis-vaccenoylglycerol-3-phosphate => 1,2-dicis-vaccenoyl-phosphatidate + a holo-[acyl-carrier protein] (EC 2.3.1.51; RXN-17015)
   enzyme: 1-acylglycerol-3-phosphate O-acyltransferase, encoded by yihG (b3862); evidence: experimental, PMID 32403425
- an acyl-[acp] + a 1-lyso-2-acyl-sn-glycero-3-phosphoethanolamine <=> a holo-[acyl-carrier protein] + an L-1-phosphatidyl-ethanolamine (EC 2.3.1.40; ACYLGPEACYLTRANS-RXN)
   enzyme: 2-acylglycerophosphoethanolamine acyltransferase, encoded by aas (b2836); cofactors: Mg2+; inhibited by Li+; evidence: experimental
- a palmitoleoyl-[acp] + 1-palmitoylglycerol 3-phosphate => 1-palmitoyl-2-palmitoleoyl phosphatidate + a holo-[acyl-carrier protein] (EC 2.3.1.51; RXN-17012)
   enzyme: acyl-[acp]:1-acyl-sn-glycerol-3-phosphate 2-O-acyltransferase, encoded by plsC (b3018); evidence: experimental, PMID 7005223, 2211622
- 1-palmitoylglycerol 3-phosphate + a palmitoyl-[acp] => dipalmitoyl phosphatidate + a holo-[acyl-carrier protein] (EC 2.3.1.51; RXN0-6705)
   enzyme: acyl-[acp]:1-acyl-sn-glycerol-3-phosphate 2-O-acyltransferase, encoded by plsC (b3018); evidence: experimental, PMID 7005223. Note: This reaction, using the specific compound instances leading to the dipalmitoyl lipid, was needed for FBA, because the instantiation of the generic reaction failed for this case (because of an ambiguous match).
- a long-chain acyl-[acp] + a malonyl-[acp] + H+ => a long-chain 3-oxoacyl-[acp] + CO2 + a holo-[acyl-carrier protein] (EC 2.3.1.41; 2.3.1.41-RXN)
   enzyme: β-ketoacyl [acyl-carrier protein] synthase, encoded by fabB (b2323); evidence: experimental, PMID 7002930. Note: The enzyme was initially purified from E. coli B [PMID 4901371, 237914].
- acetyl-CoA + an N-terminal L-alanyl-[bS18 protein of 30S ribosome] => an N-terminal N-acetyl-L-alanyl-[bS18 protein of 30S ribosome] + coenzyme A + H+ (EC 2.3.1.266; 2.3.1.128-RXN)
   enzyme: ribosomal-protein-S18-alanine N-acetyltransferase, encoded by rimI (b4373); evidence: experimental, PMID 6991870
- a [lipoyl-carrier protein] N6-lipoyl-L-lysine + NAD+ + H2O => a [lipoyl-carrier protein]-L-lysine + 2''-O-lipoyl-ADP-D-ribose + nicotinamide (EC 2.3.1.313; RXN-22964)
   enzyme: protein-lysine delipoylase, encoded by cobB (b1120); cofactors: NAD+; evidence: experimental, PMID 28900027. Note: Substrates include lipoyl-GcvH-protein and lipoyl-[pyruvate dehydrogenase E2 sbunit]; the activity is dependent on the presence of NAD+ [PMID 28900027].
- a myristoyl-[acp] + 1-myristoylglycerol 3-phosphate => dimyristoyl phosphatidate + a holo-[acyl-carrier protein] (EC 2.3.1.51; RXN-17022)
   enzyme: acyl-[acp]:1-acyl-sn-glycerol-3-phosphate 2-O-acyltransferase, encoded by plsC (b3018)
- coenzyme A + 3-oxo-(9Z)-hexadecenoyl-CoA => acetyl-CoA + (7Z)-tetradecenoyl-CoA (EC 2.3.1.16; RXN-17791)
   enzyme: 3-ketoacyl-CoA thiolase, encoded by fadA (b3845); inhibited by tris, iodoacetamide, N-ethylmaleimide
   enzyme: acetyl-CoA C-acyltransferase, encoded by fadI (b2342); evidence: computational, experimental, PMID 12535077
- an arylamine + acetyl-CoA => an N-acetylarylamine + coenzyme A (EC 2.3.1.5; ARYLAMINE-N-ACETYLTRANSFERASE-RXN)
   enzyme: arylamine N-acetyltransferase, encoded by nhoA (b1463); inhibited by N-ethylmaleimide (competitive), salicylate (competitive); Km 4-aminophenol 540 µM, p-anisidine 830 µM, anthranilate 480 µM, isoniazid 590 µM, p-phenetidine 890 µM; evidence: experimental, PMID 10806332, 23452042
- a cytidine34 in [elongator tRNAmet] + ATP + acetyl-CoA + H2O => [elongator tRNAmet]-N4-acetylcytidine34 + ADP + phosphate + coenzyme A + H+ (EC 2.3.1.193; RXN0-5418)
   enzyme: tRNAMet cytidine acetyltransferase, encoded by tmcA (b2474); Km ATP 4.16 µM; kcat ATP 0.0295 /s; evidence: experimental, PMID 18668122, 19322199. Note: The ATP/GTP hydrolase activity of the enzyme is stimulated by the presence of acetyl-CoA and tRNAMet [PMID 18668122].
- propanoyl-CoA + H2O + glyoxylate => 2-hydroxyglutarate + H+ + coenzyme A (EC 2.3.3.11; HYDGLUTSYN-RXN)
   enzyme: 2-hydroxyglutarate synthase, gene not recorded (protein HYDGLUTSYN-MONOMER); cofactors: Mg2+. Note: 2-Hydroxyglutarate synthase is present in E. coli strain E-26 grown on propionate. Its physiological role may be the formation of C4 acids from propionate within the 2-hydroxyglutarate pathway. Its genetics are unknown. [PMID 4956126, 4865808]
- a 1-palmitoyl-2-acyl-sn-glycerol 3-phosphate + lipid A-core oligosaccharide (E. coli K-12 core type) => a hepta-acylated core oligosaccharide lipid A (E. coli K-12 type) + a 2-acyl-sn-glycerol 3-phosphate (EC 2.3.1.251; RXN-20916; location: periplasmic space (sensu Gram-negative Bacteria))
   enzyme: Lipid A palmitoyltransferase, encoded by pagP (b0622); evidence: experimental, PMID 11013210. Note: The acyltransferase reaction mediated by PagP occurs within the outer membrane; it is incorrectly represented here as 'periplasmic' due to software limitations.
- [(R)-1-aminoethyl]phosphonate + acetyl-CoA => [(1R)-1-acetamidoethyl]phosphonate + coenzyme A + H+ (EC 2.3.1.280; RXN-17961)
   enzyme: (R)-1-aminoethylphosphonate N-acetyltransferase, encoded by phnO (b4093); evidence: experimental, PMID 23056305. Note: Conversion of (R)-1-aminoethylphosphonate is "sluggish" [PMID 23056305].
- a 1-palmitoyl-2-acyl-phosphatidylserine + lipid A-core oligosaccharide (E. coli K-12 core type) => a hepta-acylated core oligosaccharide lipid A (E. coli K-12 type) + a 1-lysophosphatidylserine (EC 2.3.1.251; RXN-20913; location: periplasmic space (sensu Gram-negative Bacteria))
   enzyme: Lipid A palmitoyltransferase, encoded by pagP (b0622); evidence: experimental, PMID 11013210
- 3-oxo-(7Z)-tetradecenoyl-CoA + coenzyme A => acetyl-CoA + (5Z)-dodecenoyl-CoA (EC 2.3.1.16; RXN-17795)
   enzyme: 3-ketoacyl-CoA thiolase, encoded by fadA (b3845); inhibited by N-ethylmaleimide, iodoacetamide, tris
   enzyme: acetyl-CoA C-acyltransferase, encoded by fadI (b2342); evidence: computational, experimental, PMID 12535077
- a [protein]-L-lysine + acetyl-CoA <=> a [protein] acetyl-L-lysine + coenzyme A + H+ (EC 2.3.1; RXN0-7160)
   enzyme: peptidyl-lysine N-acetyltransferase, encoded by phnO (b4093), rimI (b4373), yiaC (b3550), yjaB (b4012); evidence: experimental, PMID 30352934
   enzyme: peptidyl-lysine N-acetyltransferase, encoded by patZ (b2584); Km acetyl-CoA synthetase (AMP-forming) 14.78 µM; kcat acetyl-CoA synthetase (AMP-forming) 1.19 /s, acetyl-CoA 1.02 /s; evidence: experimental, PMID 21981926, 26251518. Note: Kinetic parameters reported in [PMID 26251518] were measured using Acs as the protein substrate. PatZ showed positive cooperativity with acetyl-CoA with a Hill coefficient of 7.91.
- (3R)-3-hydroxybutanoyl-CoA + a poly-β-hydroxybutyrate => a poly-β-hydroxybutyrate + coenzyme A (EC 2.3.1.304; RXN1-42; location: periplasm)
   enzyme: poly-3-hydroxybutyrate synthase, encoded by ydcS (b1440); Km (3R)-3-hydroxybutanoyl-CoA 140 µM; evidence: experimental, PMID 23702844. Note: Bacterial PHB synthases produce short polymers of R-3-hydroxybutyrate (< 200 units), which are found complexed to other macromolecules.
- glutathione + glycyl-glycine => γ-L-glutamyl-glycylglycine + L-cysteinyl-glycine (EC 2.3.2.2; RXN-18092; location: periplasm)
   enzyme: γ-glutamyltranspeptidase, encoded by ggt (b3447); Km glutathione 35 µM; evidence: experimental, PMID 2877974
- a 1-palmitoyl-2-acyl-sn-glycero-3-phosphocholine + α-D-Kdo-(2→4)-α-D-Kdo-(2→6)-lipid A => a 1-lysophosphatidylcholine + hepta-acylated Kdo2 lipid A (E. coli) (EC 2.3.1.251; RXN-20918; location: periplasmic space (sensu Gram-negative Bacteria))
   enzyme: Lipid A palmitoyltransferase, encoded by pagP (b0622); evidence: experimental, PMID 11013210
- (2-aminoethyl)phosphonate + acetyl-CoA => (2-acetamidoethyl)phosphonate + coenzyme A + 2 H+ (EC 2.3.1.280; RXN-17962)
   enzyme: (2-aminoethyl)phosphonate N-acetyltransferase, encoded by phnO (b4093); evidence: experimental, PMID 23056305
- an aliphatic α,ω-diamine + acetyl-CoA => Aliphatic-N-Acetyl-Diamines + coenzyme A + H+ (EC 2.3.1.57; DIAMACTRANS-RXN)
   enzyme: diamine N-acetyltransferase, encoded by speG (b1584); evidence: experimental, PMID 8077207
- β-maltose + acetyl-CoA => 6-O-acetyl-α-D-glucopyranosyl-(1→4)-D-glucose + coenzyme A (EC 2.3.1.79; MALTACETYLTRAN-RXN)
   enzyme: maltose O-acetyltransferase, encoded by maa (b0459); inhibited by coenzyme A (competitive); Km β-D-glucopyranose 71000 µM, β-maltose 42900 µM, acetyl-CoA 6.1 µM, β-D-glucopyranose 62000 µM, acetyl-CoA 18 µM, β-maltose 90000 µM; evidence: experimental, PMID 1856235, 7041741, 12731863. Note: Glucose is the preferred substrate; a panel of potential substrates was tested by [PMID 12731863].
- a 1-palmitoyl-2-acyl-phosphatidylethanolamine + lipid A-core oligosaccharide (E. coli K-12 core type) => a hepta-acylated core oligosaccharide lipid A (E. coli K-12 type) + a 1-lyso-2-acyl-sn-glycero-3-phosphoethanolamine (EC 2.3.1.251; RXN-20914; location: periplasmic space (sensu Gram-negative Bacteria))
   enzyme: Lipid A palmitoyltransferase, encoded by pagP (b0622); evidence: experimental, PMID 11013210
- 3-oxo-(5Z)-dodecenoyl-CoA + coenzyme A => acetyl-CoA + 3-cis-decenoyl-CoA (EC 2.3.1.16; RXN-17799)
   enzyme: acetyl-CoA C-acyltransferase, encoded by fadI (b2342); evidence: computational, experimental, PMID 12535077
   enzyme: 3-ketoacyl-CoA thiolase, encoded by fadA (b3845); inhibited by tris, iodoacetamide, N-ethylmaleimide
- L-methionine + acetyl-CoA => N-α-acetyl-L-methionine + coenzyme A + H+ (EC 2.3.1.1; RXN0-6948)
   enzyme: L-amino acid N-acyltransferase, encoded by mnaT (b1448); evidence: experimental. Note: The activity assay measured appearance of coenzyme A, but did not measure appearance of the acylated amino acid product.
- acetyl-CoA + spermidine => N1-acetylspermidine + H+ + coenzyme A (EC 2.3.1.57; SPERMACTRAN-RXN)
   enzyme: spermidine N1-acetyltransferase, encoded by speG (b1584); inhibited by N1, N8-bis(ethyl)spermidine (competitive), N1, N12-bis(ethyl)spermine (competitive); Km spermidine 1290 µM, acetyl-CoA 2 µM; evidence: experimental, PMID 8077207. Note: Spermidine acetyltransferase can also use spermine as a substrate, but not putrescine [PMID 7052085].
- acetyl-CoA + spermidine => N8-acetylspermidine + H+ + coenzyme A (EC 2.3.1.57; RXN0-7165)
   enzyme: spermidine N8-acetyltransferase, encoded by speG (b1584); evidence: experimental, PMID 8077207
- H+ + L-alanine + pimeloyl-CoA => CO2 + coenzyme A + 8-amino-7-oxononanoate (EC 2.3.1.47; 7KAPSYN-RXN)
   enzyme: 8-amino-7-oxononanoate synthase, encoded by bioF (b0776); cofactors: pyridoxal 5'-phosphate; inhibited by L-cysteine, trifluoroalanine; Km pimeloyl-CoA 10 µM, L-alanine 900 µM, pimeloyl-CoA 60 µM, pimeloyl-CoA 25 µM, L-alanine 500 µM; kcat pimeloyl-CoA 0.06 /s, pimeloyl-CoA 0.1 /s; evidence: experimental, PMID 4879561, 9813126, 10642176, 29054876
- 1,2-dipalmitoyl-phosphatidylserine + lipid IVA => lipid IVB + 2-palmitoyl-sn-glycero-3-phosphoserine (EC 2.3.1.251; RXN-20919; location: periplasmic space (sensu Gram-negative Bacteria))
   enzyme: Lipid A palmitoyltransferase, encoded by pagP (b0622); evidence: experimental, PMID 11013210
- acetyl-CoA + palmitoleoyl-CoA <=> coenzyme A + 3-oxo-(11Z)-octadecenoyl-CoA (EC 2.3.1.16; RXN-17787)
   enzyme: acetyl-CoA C-acyltransferase, encoded by fadI (b2342); evidence: computational, experimental, PMID 12535077
   enzyme: 3-ketoacyl-CoA thiolase, encoded by fadA (b3845); inhibited by N-ethylmaleimide, iodoacetamide, tris
- a 1-palmitoyl-2-acyl-phosphatidylglycerol + lipid A-core oligosaccharide (E. coli K-12 core type) => a hepta-acylated core oligosaccharide lipid A (E. coli K-12 type) + a 2-acyl-1-lyso-phosphatidylglycerol (EC 2.3.1.251; RXN-20915; location: periplasmic space (sensu Gram-negative Bacteria))
   enzyme: Lipid A palmitoyltransferase, encoded by pagP (b0622); evidence: experimental, PMID 11013210
- an N-hydroxy-arylamine + acetyl-CoA => an N-acetoxyarylamine + coenzyme A (EC 2.3.1.118; 2.3.1.118-RXN)
   enzyme: N-hydroxyarylamine O-acetyltransferase, encoded by nhoA (b1463); inhibited by N-ethylmaleimide (competitive), salicylate (competitive); evidence: experimental, PMID 12222687, 23452042
- (S)-1-aminoethylphosphonate + acetyl-CoA => [(1S)-1-acetamidoethyl]phosphonate + coenzyme A + H+ (EC 2.3.1.280; RXN-17960)
   enzyme: (S)-1-aminoethylphosphonate N-acetyltransferase, encoded by phnO (b4093); evidence: experimental, PMID 23056305
- a β-D-galactoside + acetyl-CoA => a 6-acetyl-β-D-galactoside + coenzyme A (EC 2.3.1.18; GALACTOACETYLTRAN-RXN)
   enzyme: galactoside O-acetyltransferase, encoded by lacA (b0342); inhibited by iodoacetamide (irreversible), MnSO4, 1,10-phenanthroline N10-oxide, isopropyl 6-O-acetyl-β-D-thiogalactopyranoside, o-phenanthroline, coenzyme A (competitive); Km acetyl-CoA 104 µM, a β-D-galactoside 63400 µM; kcat a β-D-galactoside 14.7 /s; evidence: experimental, PMID 7592843. Note: Isopropyl-thio-β-D-galactopyranoside (IPTG), p-nitrophenol-β-D-pyranogalactoside, or other p-nitrophenyl sugars were compared as acetyl acceptor substrate using acetyl-CoA as acetyl donor substrate. The Km shown below is for p-nitrophenol-β-D-pyranogalactoside as substrate [PMID 7592843].   Using IPTG as substrate, product inhibition was seen with coenzyme A (competitive with acetyl-CoA and nomcompetitive with IPTG). Product inhibition was also seen with isopropyl 6-O-acetyl-β-D-thiogalactopyranoside (noncompetitive with IPTG) [PMID 4630409].  The approximate pH optimum for the reaction is 7.0 in phosphate buffer and 8.2 in Tris buffer [PMID 14009486].
- a [protein] acetyl-L-lysine + NAD+ + H2O => a [protein]-L-lysine + 2''-O-acetyl-ADP-ribose + nicotinamide (EC 2.3.1.286; RXN0-7078)
   enzyme: protein-lysine deacetylase, encoded by cobB (b1120); inhibited by cyclic di-3',5'-guanylate (noncompetitive), nicotinamide (noncompetitive); Km a [protein] acetyl-L-lysine 16.19 µM, a [protein] acetyl-L-lysine 15 µM; kcat a [protein] acetyl-L-lysine 2404 /s, a [protein] acetyl-L-lysine 0.14 /s; evidence: experimental, PMID 24176774, 20345663, 10811920, 29253849, 31418899. Note: Kinetic data were obtained with a model peptide from histone H3 [PMID 24176774] and acetylated Acs [PMID 29253849].
